PCYT1A: innate immunity interactions
Curated in InnateDB. Organism: Homo sapiens.

EGR1 interacts with PCYT1A (physical association; PCYT1A dna). chromatin immunoprecipitation assay, prostate cancer cell line, PMID 19032775